(2E,23Z,26Z,29Z,32Z)-octatriacontapentaenoyl-CoA (cpd40729) in ModelSEED biochemistry

formula C59H96N7O17P3S, charge -4; SMILES CCCCC/C=C\C/C=C\C/C=C\C/C=C\CCCCCCCCCCCCCCCCCCC/C=C/C(=O)SCCNC(=O)CCNC(=O)[C@H](O)C(C)(C)COP(=O)([O-])OP(=O)([O-])OC[C@H]1O[C@@H](n2cnc3c(N)ncnc32)[C@H](O)[C@@H]1OP(=O)([O-])[O-]; InChIKey JDCTVUCXUCAFBQ-BHEHYQGESA-J

Synonyms: (2E,23Z,26Z,29Z,32Z)-octatriacontapentaenoyl-coenzyme A(4-); 2trans,23cis,26cis,29cis,32cis-octatriacontapentaenoyl-CoA(4-); 3'-phosphonatoadenosine 5'-{3-[(3R)-3-hydroxy-4-({3-[(2-{[(2E,23Z,26Z,29Z,32Z)-octatriaconta-2,23,26,29,32-pentaenoyl]sulfanyl}ethyl)amino]-3-oxopropyl}amino)-2,2-dimethyl-4-oxobutyl] diphosphate}

ChEBI 76441

Formed in:
- (3R)-hydroxy-(23Z,26Z,29Z,32Z)-octatriacontatetraenoyl-CoA <=> H2O + (2E,23Z,26Z,29Z,32Z)-octatriacontapentaenoyl-CoA (rxn50984)
Consumed in:
- NADPH + H+ + (2E,23Z,26Z,29Z,32Z)-octatriacontapentaenoyl-CoA => NADP + (23Z,26Z,29Z,32Z)-octatriacontatetraenoyl-CoA (rxn50985)